Candidate Homo sapiens genes, from OCR of the figure and alias matching: LTB, SMAD4, SMAD2, SMAD7, SMAD3, TEC, FOXP3

Caption: Schematic graph illustrating the TGF-β/Smad signaling pathway and its roles in the regulation of various biological processes during chronic kidney disease. TGF-β ligands, initially synthesized as latent forms, bind to TGF-βRII upon release. This interaction recruits and activates TGF-βRI, leading to the phosphorylation of intracellular Smad2/3. Subsequently, phosphorylated Smad2/3 forms a complex with Smad4, which then translocates to the nucleus to regulate gene transcription. Conversely, Smad7 disrupts TGF-β signaling by competing with Smad2/3 for TGF-βRI and facilitating TGF-βRII degradation. Red arrows or symbols denote pathogenic mechanisms or pathways of positive regulation, whereas blue lines or symbols signify protective mechanisms or pathways of negative regulation. TGF, transforming growth factor; TGF-βR, TGF-β receptor; TEC, tubular epithelial cell; Mφ, macrophage; ENT, endothelial cells; FSP, fibroblast; Arid2-IR, AT-rich interaction domain 2 intronic transcript; MCP-1, macrophage chemotactic protein-1; iNOS, inducible nitric oxide synthase; MMP-12, matrix metalloproteinase-12; Foxp3, forkhead box P3; RORγt, retinoid acid receptor-related orphan receptor γt
Paper: TGF‑β/Smad signaling in chronic kidney disease: Exploring post‑translational regulatory perspectives (Review). Jianchun Li, et al. Mol Med Rep. 2024 Aug;30(2). PMC11208996, F1
Pathway figure: Schematic graph illustrating the TGFB/Smad signaling pathway and its roles in the regulation of various biological processes during chronic kidney disease
